Pathway figure: Physiological signaling pathway of low peroxynitrite
Paper: Modulation of myocardial contraction by peroxynitrite. Mark J. Kohr, et al. Front Physiol. 2012;3:468. PMC3520483, Figure 1

Caption: Physiological signaling pathway of low peroxynitrite. This is a diagrammatic representation of low peroxynitrite signaling and various proposed end targets within the cardiomyocyte. The endogenous production of low peroxynitrite can occur via NOS1/xanthine oxidase.
